Ubiquitination‐mediated degradation of EGFR‐EGF complex and inhibition of downstream signalling in EGFR‐mutated cancer
Mechanistic Insights and Therapeutic Potentials of Ubiquitin‐Proteasome System in Non‐Small Cell Lung Cancer. Guangyao Zhou, et al. Cell Prolif. 2025 Jul;58(7). PMC12240642, F1

Ubiquitination‐mediated degradation of EGFR‐EGF complex and inhibition of downstream signalling in EGFR‐mutated cancer. This figure illustrates the process by which the ubiquitination system (E1‐E2‐E3) is activated to tag target proteins EGFR and GRF with ubiquitin. This tagging directs the EGFR–EGF complex to proteasomal degradation, thereby blocking downstream signalling pathways, such as the RAS–RAF–MEK signalling pathway, within cancer cells and inhibiting a variety of biological behaviours of cancer cells

Automatic matches of the figure's words to Homo sapiens gene names (unchecked): EGF, EGFR, STAT3
